One subsystem of Kulyashov2020 - Genome-Scale Metabolic Model for Geobacillus icigianus (BioModels BIOMD0000001091), a genome-scale metabolic model of Geobacillus icigianus: 18 reactions and 21 genes.
The model assigns no subsystems; reactions are grouped by the KEGG pathway of their KEGG reaction, so a group may be only a fragment of its pathway.

1. L-Isoleucine:2-oxoglutarate aminotransferase, EC 2.6.1.42
   2-Oxoglutarate + L-Isoleucine <-> 3MOP + L-Glutamate  (cytosol)
   Genes: KFX33305.1 and EP10_09610

2. L-Isoleucine:NAD+ oxidoreductase(deaminating), EC 1.4.1.9
   H2O + L-Isoleucine + NAD <-> 3MOP + H+ + NADH + NH3  (cytosol)
   Genes: KFX32541.1 and KFX34474.1 and EP10_06415

3. L-Valine:2-oxoglutarate aminotransferase, EC 2.6.1.42, 2.6.1.6
   2-Oxoglutarate + L-Valine <-> 3-Methyl-2-oxobutanoate + L-Glutamate  (cytosol)
   Genes: KFX33305.1 and EP10_09610

4. acetyl-CoA:3-methyl-2-oxobutanoate C-acetyltransferase (thioester-hydrolysing, carboxymethyl-forming), EC 4.1.3.12, 2.3.3.13
   3-Methyl-2-oxobutanoate + Acetyl-CoA + H2O -> 2-Isopropylmalate + CoA + H+  (cytosol)
   Genes: KFX33300.1 and EP10_09585

5. 2-Isopropylmalate hydro-lyase, EC 4.2.1.33
   2-Isopropylmalate <-> 2-Isopropylmaleate + H2O  (cytosol)
   Genes: EP10_09570 or EP10_09575 or (EP10_09575 and EP10_09570)

6. 3-Isopropylmalate hydro-lyase, EC 4.2.1.33
   3-Isopropylmalate <-> 2-Isopropylmaleate + H2O  (cytosol)
   Genes: EP10_09570 or EP10_09575 or (EP10_09575 and EP10_09570)

7. L-Valine:NAD+ oxidoreductase(deaminating), EC 1.4.1.23, 1.4.1.-, 1.4.1.9
   H2O + NAD + L-Valine <-> 3-Methyl-2-oxobutanoate + H+ + NADH + NH3  (cytosol)
   Genes: KFX32541.1 and KFX34474.1 and EP10_06415

8. L-Leucine:2-oxoglutarate aminotransferase, EC 2.6.1.42, 2.6.1.6, 2.6.1.67
   2-Oxoglutarate + L-Leucine <-> 4MOP + L-Glutamate  (cytosol)
   Genes: KFX33305.1 and EP10_09610

9. L-leucine:NAD+ oxidoreductase (deaminating), EC 1.4.1.9
   H2O + L-Leucine + NAD <-> 4MOP + H+ + NADH + NH3  (cytosol)
   Genes: KFX32541.1 and KFX34474.1 and EP10_06415

10. (R)-2,3-Dihydroxy-3-methylpentanoate:NADP+ oxidoreductase (isomerizing), EC 1.1.1.86
   2,3-Dihydroxy-3-methylvalerate + NADP <-> (R)-3-Hydroxy-3-methyl-2-oxopentanoate + H+ + NADPH  (cytosol)
   Genes: (KFX33301.1 and EP10_09590) or (KFX33301.1 and EP10_09590)

11. (S)-2-Aceto-2-hydroxybutanoate:NADP+ oxidoreductase (isomerizing), EC 1.1.1.86, 5.4.99.3
   2-Aceto-2-hydroxybutanoate <-> (R)-3-Hydroxy-3-methyl-2-oxopentanoate  (cytosol)
   Genes: (KFX33301.1 and EP10_09590) or (KFX33301.1 and EP10_09590)

12. L-threonine ammonia-lyase (2-oxobutanoate-forming), EC 4.3.1.19
   L-Threonine -> 2-Oxobutyrate + NH3  (cytosol)
   Genes: EP10_08405 or EP10_11275 or (KFX33672.1 and KFX32874.1)

13. (2R,3S)-3-methylmalate:NAD+ oxidoreductase, EC 1.1.1.85
   2-Oxobutyrate + CO2 + NADH <-> NAD + D-erythro-3-Methylmalate  (cytosol)
   Genes: KFX33299.1 and EP10_09580

14. pyruvate:2-oxobutanoate acetaldehydetransferase (decarboxylating), EC 2.2.1.6
   2-Oxobutyrate + H+ + Pyruvate <-> 2-Aceto-2-hydroxybutanoate + CO2  (cytosol)
   Genes: KFX35671.1 and KFX33302.1

15. 3-Isopropylmalate:NAD+ oxidoreductase, EC 1.1.1.85
   3-Isopropylmalate + NAD <-> 2-isopropyl-3-oxosuccinate + H+ + NADH  (cytosol)
   Genes: (KFX33299.1 and EP10_09580) or (KFX33299.1 and EP10_09580)

16. R01652, EC 1.1.1.85
   2-isopropyl-3-oxosuccinate + H+ -> 4MOP + CO2  (cytosol)
   Genes: KFX33299.1 and EP10_09580

17. (R)-2,3-Dihydroxy-3-methylpentanoate hydro-lyase, EC 4.2.1.9
   2,3-Dihydroxy-3-methylvalerate -> 3MOP + H2O  (cytosol)
   Genes: KFX34823.1 and EP10_05980

18. (R)-2,3-Dihydroxy-3-methylbutanoate:NADP+ oxidoreductase (isomerizing), EC 1.1.1.86
   2,3-Dihydroxy-isovalerate + NADP <-> 2-Oxo-3-hydroxyisovalerate + H+ + NADPH  (cytosol)
   Genes: (KFX33301.1 and EP10_09590) or (KFX33301.1 and EP10_09590)

Subsystem: Valine, leucine and isoleucine biosynthesis